Regulon: FMN regulon
Species: Moritella sp. PE36
Database: RegPrecise 3
Biological process: Riboflavin biosynthesis
Effector: Flavin mononucleotide
Regulator family: RF00050
Regulog: FMN - Psychromonadaceae/Aeromonadales
Regulator type: RNA regulatory element
Size: 1 genes in 1 operons
Method: comparative genomics reconstruction; positions are relative to the first gene's start codon

Regulated operons:
Operon ribB
  Element: ATAATTCTCAGGGCG... at -380 (score 37.8)
  ribB (PE36_19425): 3,4-dihydroxy-2-butanone 4-phosphate synthase
